hydrogen peroxide-dependent heme synthase
KEGG ortholog K00435
Symbol: hemQ
EC: 1.3.98.5

Reactions catalysed
* Fe-coproporphyrin III + 2 Hydrogen peroxide <=> Heme + 2 CO2 + 4 H2O (R11522)

Pathways
* Porphyrin metabolism (map00860)
* Metabolic pathways (map01100)
* Biosynthesis of secondary metabolites (map01110)
* Biosynthesis of cofactors (map01240)

Modules
* Heme biosynthesis, bacteria, glutamyl-tRNA => coproporphyrin III => heme (M00926)

Functional classification
* Enzymes > 1. Oxidoreductases > 1.3  Acting on the CH-CH group of donors > 1.3.98  With other, known, physiological acceptors > 1.3.98.5  hydrogen peroxide-dependent heme synthase

Genes in model organisms
* Bacillus subtilis subsp. subtilis 168: ywfI
* Mycobacterium tuberculosis H37Rv: Rv2676c

Cross-references
* COG: COG3253

References
* Dailey TA et al. Discovery and Characterization of HemQ: an essential heme biosynthetic pathway component. J Biol Chem 285:25978-86 (2010) doi:10.1074/jbc.M110.142604
* Dailey HA and Gerdes S. HemQ: An iron-coproporphyrin oxidative decarboxylase for protoheme synthesis in Firmicutes and Actinobacteria. Arch Biochem Biophys 574:27-35 (2015) doi:10.1016/j.abb.2015.02.017
* Celis AI et al. Structure-Based Mechanism for Oxidative Decarboxylation Reactions Mediated by Amino Acids and Heme Propionates in Coproheme Decarboxylase (HemQ). J Am Chem Soc 139:1900-1911 (2017) doi:10.1021/jacs.6b11324
